Regulon: AraQ regulon
Organism: Bifidobacterium longum NCC2705
Source: RegPrecise 3
Regulator type: Transcription factor
Size: 19 genes in 13 operons
Method: comparative genomics reconstruction; positions are relative to the first gene's start codon
Biological process: Central carbohydrate metabolism; Arabinose utilization; Arabinose oligosaccharide utilization
Regulator family: LacI
Regulator locus tag: BL0275
Regulog: AraQ - Bifidobacteriaceae

Regulated operons:
Operon araQ
  Site: CAGTGTGAGCGCTAACGCAA at -71 (score 5.5)
  araQ (BL0275): Transcriptional regulator of central carbohydrate metabolism, LacI family
Operon pyk
  Site: CAATGTGAGCGCTCACAACA at -40 (score 6.1)
  pyk (BL0988): Pyruvate kinase (EC 2.7.1.40)
Operon malQ1
  Site: CATTGTGAGCGCTCACATCT at -110 (score 6.1)
  malQ1 (BL1570): 4-alpha-glucanotransferase (amylomaltase) (EC 2.4.1.25)
Operon BL1533
  Site: AGTTGTGAACGTTAACATGG at -45 (score 5)
  BL1533: Biotin-protein ligase (EC 6.3.4.15)
Operon BL1532-BL1531
  Site: CCATGTTAACGTTCACAACT at -123 (score 5)
  BL1532: hypothetical protein
  BL1531: Regulator of polyketide synthase expression
Operon malE
  Site: ATATGTTAGCGCTCTCATAA at -246 (score 5.4)
  malE (BL0141): Maltose/maltodextrin ABC transporter, substrate binding protein
Operon glgB-BL1000-BL1001
  Site: CTATGAGAGCGCTCACAACC at -147 (score 5.3)
  glgB (BL0999): 1,4-alpha-glucan (glycogen) branching enzyme, GH-13-type (EC 2.4.1.18)
  BL1000: response regulator of two-component system
  BL1001: histidine kinase sensor of two-component system
Operon galM
  Site: GATTGTGAGCGATAACAATT at -43 (score 5.4)
  galM (BL1359): Aldose 1-epimerase (EC 5.1.3.3)
Operon tkt-tal
  Site: CACTGTGAACGCTAACAGAA at -156 (score 5.6)
  tkt (BL0716): Transketolase (EC 2.2.1.1)
  tal (BL0715): Transaldolase (EC 2.2.1.2)
Operon ldh
  Site: ATTCGTGAGCGCTAACAACC at -160 (score 5.7)
  ldh (BL1308): L-lactate dehydrogenase (EC 1.1.1.27)
Operon eno
  Site: CATTGTGAGCGCTAACGCTA at -108 (score 5.6)
  eno (BL1022): Enolase (EC 4.2.1.11)
Operon gap
  Site: AATTGTGAGCGCTCACAGAA at -155 (score 6.2)
  gap (BL1363): NAD-dependent glyceraldehyde-3-phosphate dehydrogenase (EC 1.2.1.12)
Operon araB-araD-araA
  Site: AATTGTGAGCGCTAACACCC at -70 (score 5.8)
  araB (BL0274): Ribulokinase (EC 2.7.1.16)
  araD (BL0273): L-ribulose-5-phosphate 4-epimerase (EC 5.1.3.4)
  araA (BL0272): L-arabinose isomerase (EC 5.3.1.4)
